Pathway: LPS lipid A biosynthesis
Organism: Pseudomonas entomophila (strain DSM 28517 / CCUG 61470 / CECT 7985 / L48)

Class: Bacterial outer membrane biogenesis

Member: Bifunctional protein GlmU, gene glmU (PSEEN5540), UniProt Q1I2I9, EC 2.7.7.23, 2.3.1.157
  alpha-D-glucosamine 1-phosphate + acetyl-CoA = N-acetyl-alpha-D-glucosamine 1-phosphate + CoA + H(+) [RHEA:13725]
  N-acetyl-alpha-D-glucosamine 1-phosphate + UTP + H(+) = UDP-N-acetyl-alpha-D-glucosamine + diphosphate [RHEA:13509]
  Cofactors: Mg(2+)
  Location: Cytoplasm
  Function: Catalyzes the last two sequential reactions in the de novo biosynthetic pathway for UDP-N-acetylglucosamine (UDP-GlcNAc). The C-terminal domain catalyzes the transfer of acetyl group from acetyl coenzyme A to glucosamine-1-phosphate (GlcN-1-P) to produce N-acetylglucosamine-1-phosphate (GlcNAc-1-P), which is converted into UDP-GlcNAc by the transfer of uridine 5-monophosphate (from uridine 5-triphosphate), a reaction catalyzed by the N-terminal domain.
  Evidence for the pathway: by sequence model
Member: Lipid-A-disaccharide synthase, gene lpxB (PSEEN4207), UniProt Q1I639, EC 2.4.1.182
  a lipid X + a UDP-2-N,3-O-bis[(3R)-3-hydroxyacyl]-alpha-D-glucosamine = a lipid A disaccharide + UDP + H(+) [RHEA:67828]
  Evidence for the pathway: by sequence model
Member: UDP-3-O-acylglucosamine N-acyltransferase, gene lpxD (PSEEN4210), UniProt Q1I636, EC 2.3.1.191
  a UDP-3-O-[(3R)-3-hydroxyacyl]-alpha-D-glucosamine + a (3R)-hydroxyacyl-[ACP] = a UDP-2-N,3-O-bis[(3R)-3-hydroxyacyl]-alpha-D-glucosamine + holo-[ACP] + H(+) [RHEA:53836]
  Evidence for the pathway: by sequence model
